Type: peptide

Targets:
- CCR1 [CCR1] (agonist, full agonist; pKi 8.1; human; PMID 12381680, 11994538)
- CCR2 [CCR2] (agonist, full agonist; pIC50 8.4-8.7; human; PMID 9276730, 9346309, 12554737)
- CCR3 [CCR3] (agonist, full agonist; pKi 8.6-9.2; human; PMID 8642344)
- CCR5 [CCR5] (antagonist, selective; pKi 7.5; human; PMID 16298345)
- CXCR3 [CXCR3] (antagonist, selective; pKi 6.6; human; PMID 9660793)

Ligand: CCL7